Curated lipid reactions of one Caenorhabditis elegans enzyme (SwissLipids):

- NAD+ + cholesterol => NADH + cholest-5-en-3-one + H+ [RHEA:35460]
- cholest-5-en-3-one => cholest-4-en-3-one [RHEA:32188]

Together, these records describe hsd-1 (3beta-hydroxysteroid dehydrogenase/Delta(5)-Delta(4) isomerase 1, Q9XWF0), Caenorhabditis elegans.